Defects in cobalamin (B12) metabolism

Organism: Homo sapiens
Source: Reactome R-HSA-3296469

Part of: Defects in vitamin and cofactor metabolism
Sub-pathways:
- Defective CUBN causes MGA1
- Defective MTR causes HMAG
- Defective MMAA causes MMA, cblA type
- Defective CBLIF causes IFD
- Defective MMAB causes MMA, cblB type
- Defective ABCD4 causes MAHCJ
- Defective TCN2 causes TCN2 deficiency
- Defective MMACHC causes MAHCC
- Defective MTRR causes HMAE
- Defective MMADHC causes MMAHCD
- Defective CD320 causes MMATC
- Defective AMN causes MGA1

Cobalamin (Cbl, vitamin B12) is a nutrient essential for normal functioning of the brain and nervous system and for the formation of blood. Cbl-dependent methionine synthase (MTR) is required for conversion of 5-methyltetrahydrofolate (metTHF) to tetrahydrofolate (THF), in addition to its role in conversion of homocysteine to methionine. In Cbl deficiency, and in inborn errors of Cbl metabolism that affect function of methionine synthase, inability to regenerate THF from metTHF results in decreased function of folate-dependent reactions that are involved in 2 steps of purine biosynthesis and thymidylate synthesis. Cbl deficiency results in hyperhomocysteinemia (due to defects in the conversion of homocysteine to methionine which requires Cbl as a cofactor) and increased levels of methylmalonic acid (MMA). Methionine is used in myelin production, protein, neurotransmitter, fatty acid and phospholipid production and DNA methylation. Symptoms of Cbl deficiency are bone marrow promegaloblastosis (megaloblastic anemia) due to the inhibition of DNA synthesis (specifically purines and thymidine) and neurological symptoms. The defective genes involved in Cbl deficiencies are described below (Froese & Gravel 2010, Nielsen et al. 2012, Whitehead 2006, Watkins & Rosenblatt 2011, Fowler 1998).
References, PMID: 22547309, 9587028, 21114891, 21312325, 16846473

Members (sub-pathways included) (14): ABCD4, AMN, CBLIF, CD320, CUBN, LMBRD1, MMAA, MMAB, MMACHC, MMADHC, MMUT, MTR, MTRR, TCN2